Organism: Homo sapiens

Regulation collected from pathway and interaction resources:
- AR (Androgen receptor) regulates transcription of [this gene product] [HTRIdb; PMID 20610535]
- hsa-miR-1-3p targets the mRNA of [this gene product] [miRecords; PMID 15685193]

Intercellular roles and location: ecm, intracellular

Target: PGM2
Identifier: Q96G03
Protein name: Phosphopentomutase